Organism: Shouchella clausii (strain KSM-K16) (Alkalihalobacillus clausii)

Sub-pathway: S-adenosyl-L-methionine from L-methionine
Step 1 of 1: S-adenosylmethionine synthase, gene metK (ABC2878), UniProt Q5WDZ8, EC 2.5.1.6
  L-methionine + ATP + H2O = S-adenosyl-L-methionine + phosphate + diphosphate [RHEA:21080]
  Cofactors: Mg(2+), K(+)
  Location: Cytoplasm
  Evidence for the pathway: by sequence model

Pathway: S-adenosyl-L-methionine biosynthesis (amino-acid biosynthesis) in Shouchella clausii (strain KSM-K16) (Alkalihalobacillus clausii).
